(R)-pantothenate biosynthesis in Leptospira interrogans serogroup Icterohaemorrhagiae serovar copenhageni (strain Fiocruz L1-130)

Class: Cofactor biosynthesis

Sub-pathway: (R)-pantoate from 3-methyl-2-oxobutanoate
Step 1 of 2: 3-methyl-2-oxobutanoate hydroxymethyltransferase, gene panB (LIC_13163), UniProt Q72MN0, EC 2.1.2.11
  (6R)-5,10-methylene-5,6,7,8-tetrahydrofolate + 3-methyl-2-oxobutanoate + H2O = 2-dehydropantoate + (6S)-5,6,7,8-tetrahydrofolate [RHEA:11824]
  Cofactors: Mg(2+)
  Location: Cytoplasm
  Function: Catalyzes the reversible reaction in which hydroxymethyl group from 5,10-methylenetetrahydrofolate is transferred onto alpha-ketoisovalerate to form ketopantoate.
  Evidence for the pathway: by sequence model

Sub-pathway: beta-alanine from L-aspartate
Step 1 of 1: Aspartate 1-decarboxylase, gene panD (LIC_12074), UniProt Q72QN9, EC 4.1.1.11
  L-aspartate + H(+) = beta-alanine + CO2 [RHEA:19497]
  Cofactors: pyruvate
  Location: Cytoplasm
  Function: Catalyzes the pyruvoyl-dependent decarboxylation of aspartate to produce beta-alanine.
  Evidence for the pathway: by sequence model

Sub-pathway: (R)-pantothenate from (R)-pantoate and beta-alanine
Step 1 of 1: Pantothenate synthetase, gene panC (LIC_11454), UniProt Q72SD0, EC 6.3.2.1
  (R)-pantoate + beta-alanine + ATP = (R)-pantothenate + AMP + diphosphate + H(+) [RHEA:10912]
  Location: Cytoplasm
  Evidence for the pathway: by sequence model
